Automatic matches of the figure's words to Homo sapiens gene names (unchecked): PDA1, SQSTM1, POT1, KLHL27, IDI1, AIC

Caption: Transcriptional changes of genes involved in fatty acid catabolism, MVA formation, and energy metabolism by ΔYPL062W, whose reactions mainly occur in the peroxisome (A), cytoplasm (B), and mitochondrion (C), respectively. The key metabolites in each pathway are marked in bold. Transcriptional data are boxed next to each gene. Strain names are abbreviated as follows: C, SyBE_Sc14C10, and Δ, ΔYPL062W strain SyBE_Sc14C02. Strains were cultured under both 2% (mass/vol) (2% G) and 4% (mass/vol) (4% G) glucose conditions. The time reading after the “@” symbol in the legend indicates the sampling time within the glucose consumption phase (i.e., 4 h) or the ethanol consumption phase (i.e., 12 h). The relative transcription level for each gene is indicated as Δ/C, which is the ratio of the transcription level in the ΔYPL062W to that in the control strain. Genes that are significantly upregulated and downregulated and genes without significant transcriptional differences are colored red, blue, and gray, respectively.
Paper: Primary and Secondary Metabolic Effects of a Key Gene Deletion (ΔYPL062W) in Metabolically Engineered Terpenoid-Producing Saccharomyces cerevisiae. Yan Chen, et al. Appl Environ Microbiol. 2019 Apr 1;85(7):e01990-18. PMC6585493, F2
Pathway figure: Transcriptional changes of genes involved in fatty acid catabolism, MVA formation, and energy metabolism by ΔYPL062W, whose reactions mainly occur in the peroxisome (A), cytoplasm (B), and mitochondrion (C), respectively
